Reaction: H(+) [side 1] + ADP [side 1] + symplostatin 1 [side 1] + phosphate [side 1] = ATP [side 1] + symplostatin 1 [side 2] + H2O [side 1]
Mass and charge balanced. Transport between compartments.
Compounds:
- H(+) (MNXM1; mnx:PROTON), H, charge 1, SMILES [H+]
- ADP (MNXM40333; chebi:456216), C10H12N5O10P2, charge -3, SMILES NC1=NC=NC2=C1N=CN2[C@@H]1O[C@H](COP(=O)([O-])OP(=O)([O-])[O-])[C@@H](O)[C@H]1O
- symplostatin 1 (MNXM83206; metacycM:CPD-10406), C43H72N6O6S, charge 2, SMILES CC[C@H](C)C([C@@H](CC(=O)N1CCC[C@H]1C(OC)[C@@H](C)C(=O)N[C@H](CC1=CC=CC=C1)C1=NC=CS1)OC)[NH+](C)[C@H](C(=O)NC(=O)[C@H]([C@@H](C)CC)[NH+](C)C)C(C)C
- phosphate (MNXM9; chebi:43474), HO4P, charge -2, SMILES [H]OP(=O)([O-])[O-]
- ATP (MNXM3; chebi:30616), C10H12N5O13P3, charge -4, SMILES NC1=NC=NC2=C1N=CN2[C@@H]1O[C@H](COP(=O)([O-])OP(=O)([O-])OP(=O)([O-])[O-])[C@@H](O)[C@H]1O
- H2O (WATER; mnx:WATER), H2O, charge 0, SMILES [H]O[H]

The same reaction in each source database:
- ModelSEED: H2O [inside] + ATP [inside] + symplostatin 1 [outside] = ADP [inside] + Phosphate [inside] + H+ [inside] + symplostatin 1 [inside]

Names: oligopeptide-transporting ATPase; 3.6.3.23-RXN.ce.metaexp.CPD-10406_CPD-10406; ATP phosphohydrolase (oligopeptide-importing); oligopeptide permease
EC numbers: 3.6.3.23 (Transferred entry: 7.4.2.6)
Source identifiers: ModelSEED rxn18625
MetaNetX MNXR174938
